Curated chemical-gene interactions, Comparative Toxicogenomics Database
Organism: Mesocricetus auratus

Effects on cell and tissue processes:
- the compound results in decreased leukocyte tethering or rolling, in Veins (PMID 9336308)
- the compound results in increased vasoconstriction, in Arterioles (PMID 9336308)

Compound: Ropivacaine (MeSH D000077212)
